HPV E6 to MTOR signaling pathway
KEGG network element N00357, Homo sapiens
Type: Pathogen

Definition:
(E6+UBE3A) -| (TSC1+TSC2)

Steps:
1) (E6+UBE3A) (Alphapapillomavirus protein E6+UBE3A) inhibits (TSC1+TSC2).

Perturbants:
* K21807 (E6)  E6; HPV protein E6

Genes:
* UBE3A; ubiquitin protein ligase E3A (GeneID 7337)
* TSC1; TSC complex subunit 1 (GeneID 7248)
* TSC2; TSC complex subunit 2 (GeneID 7249)

Network maps:
* mTOR signaling (nt06522)
* Human papillomavirus (HPV) (nt06166)

Pathways:
* Human papillomavirus infection (hsa05165)

Diseases:
* Cervical cancer (H00030)

References:
* Chen J. Signaling pathways in HPV-associated cancers and therapeutic implications. Rev Med Virol 25 Suppl 1:24-53 (2015) doi:10.1002/rmv.1823
* Zheng L et al. E3 ubiquitin ligase E6AP-mediated TSC2 turnover in the presence and absence of HPV16 E6. Genes Cells 13:285-94 (2008) doi:10.1111/j.1365-2443.2008.01162.x
